ZDB-PUB-191023-9
Organism: Danio rerio
Type: Gene Ontology causal activity model

Activities:
1. activity of rbm14a [genetic interaction: PMID 31636951]
   is causally upstream of, negative effect (-) step 2 (BMP signaling pathway) [genetic interaction: PMID 31636951]

2. BMP signaling pathway
   part of: dorsal/ventral pattern formation [PMID 31636951]

3. activity of rbm14b [genetic interaction: PMID 31636951]
   is causally upstream of, negative effect (-) step 4 (BMP signaling pathway) [genetic interaction: PMID 31636951]

4. BMP signaling pathway
   part of: dorsal/ventral pattern formation [PMID 31636951]

Gene products: rbm14a, rbm14b